3-benzyl-7-(2-benzoxazolyl)thio-1,2,3-triazolo(4,5-d)pyrimidine
Rattus norvegicus, Comparative Toxicogenomics Database, MeSH C511179

Effects on cell and tissue processes:
- 3-benzyl-7-(2-benzoxazolyl)thio-1,2,3-triazolo(4,5-d)pyrimidine inhibits the reaction [Tobacco Smoke Pollution results in increased positive regulation of cell death], in Aorta, Thoracic, Muscle, Smooth, Vascular, Myocytes, Smooth Muscle, Cells, Cultured (PMID 27816504)
- 3-benzyl-7-(2-benzoxazolyl)thio-1,2,3-triazolo(4,5-d)pyrimidine inhibits the reaction [Tobacco Smoke Pollution results in increased positive regulation of superoxide anion generation], in Aorta, Thoracic, Muscle, Smooth, Vascular, Myocytes, Smooth Muscle, Cells, Cultured (PMID 27816504)
- 3-benzyl-7-(2-benzoxazolyl)thio-1,2,3-triazolo(4,5-d)pyrimidine inhibits the reaction [tributyltin promotes the reaction [Phenylephrine results in increased positive regulation of vasoconstriction]], in Mesenteric Arteries (PMID 26873547)
